# Pyridostigmine
KEGG drug group DG00988

Class
* Neuropsychiatric agent
* DG01595  Cholinesterase inhibitor
* DG01593  Acetylcholinesterase inhibitor
* DG01719  Parasympathomimetic agent

Members
* C07410  Pyridostigmine
* D00487  Pyridostigmine bromide (JP19/USP/INN)  <JP/US>

Comment
* ATC code: N07AA02
